# NRP1 (neuropilin 1)

Organism: Homo sapiens
Source: CollecTRI2
Regulator class: other regulator or complex
Content: signed links from curated resources and from text mining of abstracts (ExTRI2); counts in brackets are statements of an increase or a decrease

Activated targets (1):
- PHACTR1 (phosphatase and actin regulator 1): SIGNOR (2 up, 0 down); PMID 21939755
